Pathway figure: The incorporation of 3H into G-3-P from body water
Paper: Glyceroneogenesis Is the Dominant Pathway for Triglyceride Glycerol  Synthesis in Vivo in the  Rat. Colleen K. Nye, et al. J Biol Chem. 2008 Oct 10;283(41):27565-27574. PMC2562054, F2

Caption: The incorporation of 3H into G-3-P from body water. Hydrogens of C-3 of pyruvate become labeled through exchange with body water during transamination with alanine and keto-enol tautomerization as well as during the equilibrium of malate with fumarate so that both hydrogens of C-3 of phosphoenolpyruvate, which forms the C-3 of glyceraldehyde-3-P, will have the same SA as that of body water. Additional labeling occurs at the level of the triose phosphate pool when C-1 and C-2 acquire 3H directly from the body water. Thus, the 3H of C-1 and C-2 of G-3-P were derived from the triose phosphate pool. The 3H of C-3 of G-3-P were derived entirely from pyruvate. Hydrogens labeled with 3H are highlighted in red.
